CD19 (CD19 molecule)
Signalling relations curated in SPIKE. Organism: Homo sapiens.

Upstream: ATM regulates (effect not stated) CD19 by phosphorylation [Matsuoka 2007, PMID 17525332]
Upstream: LYN activates (+) CD19 by phosphorylation [Fujimoto 2000, PMID 10933394]
Upstream: ABL1 activates (+) CD19 by phosphorylation [Colicelli 2010, PMID 20841568] [Zipfel 2000, PMID 11120811]
Upstream: PAX5 activates (+) CD19 by transcription regulation [Rosmarin 2005, PMID 15676205]
Interacts with: LYN [PMID 15187135]; SOS1 [PMID 10706702]; CR2 [PMID 14688345]; BTK [PMID 12023340]; VAV1 [PMID 10706702]; CD81 [PMID 7690834]; PIK3R3 (Y2H) [PMID 17145710]; GRB2 [PMID 10706702]; PLCG2 [PMID 10706702]; FYN (IP) [PMID 16713569]; B-AgR